# Arhgef2 (Rho/Rac guanine nucleotide exchange factor 2)

Organism: Mus musculus
Source: PhosphoSitePlus regulatory sites

Modified sites with a known effect (3):
- T114 phosphorylation: SVSLRSKtTTRERPT | function: molecular association, regulation; activity, inhibited | process: cytoskeletal reorganization | protein binding: DYNLT1 (disrupted); 14-3-3 eta (induced) | note: 14-3-3 and DYNLT1 biind ARHGEF2 in a mutually exclusive manner. | PMID 19667072
- S143 phosphorylation: GSRRGLSsLSLAKSV | function: molecular association, regulation; intracellular localization | process: cytoskeletal reorganization | protein binding: DYNLT1 (disrupted) | note: reduced microtubule localization in S143D mutnt | PMID 22405273
- S885 phosphorylation: PLDPRRRsLPAGDAL | function: activity, induced; molecular association, regulation; activity, inhibited | process: cytoskeletal reorganization | protein binding: 14-3-3 beta (induced); DYNLT1 (disrupted); 14-3-3 eta (induced) | PMID 19667072; 22405273; 24270516; 33740666

Protein type: GEF; GEF, Rac/Rho; Motility/polarity/chemotaxis
UniProt: Q60875
